MNXR168671: reaction in the MetaNetX namespace

Reaction: N-(9Z-octadecenoyl) ethanolamine + H(+) + sn-glycerol 3-phosphate = N-(9Z-octadecenoyl)-sn-glycero-3-phosphoethanolamine + H2O
Mass and charge balanced.
Compounds:
- N-(9Z-octadecenoyl) ethanolamine (MNXM107386; chebi:71466), C20H39NO2, charge 0, SMILES CCCCCCCC/C=C\CCCCCCCC(=O)NCCO
- H(+) (MNXM1; mnx:PROTON), H, charge 1, SMILES [H+]
- sn-glycerol 3-phosphate (MNXM66; chebi:57597), C3H7O6P, charge -2, SMILES O=P([O-])([O-])OC[C@H](O)CO
- N-(9Z-octadecenoyl)-sn-glycero-3-phosphoethanolamine (MNXM146180; chebi:85229), C23H45NO7P, charge -1, SMILES CCCCCCCC/C=C\CCCCCCCC(=O)NCCOP(=O)([O-])OC[C@H](O)CO
- H2O (WATER; mnx:WATER), H2O, charge 0, SMILES [H]O[H]

The same reaction in each source database:
- Rhea 45432: N-(9Z-octadecenoyl)-sn-glycero-3-phosphoethanolamine + H2O = N-(9Z-octadecenoyl) ethanolamine + sn-glycerol 3-phosphate + H(+)
